Organism: Streptococcus pneumoniae (strain ATCC 700669 / Spain 23F-1)

Sub-pathway: L-tryptophan from chorismate
Step 2 of 5: Anthranilate phosphoribosyltransferase, gene trpD (SPN23F18350), UniProt B8ZN62, EC 2.4.2.18
  N-(5-phospho-beta-D-ribosyl)anthranilate + diphosphate = 5-phospho-alpha-D-ribose 1-diphosphate + anthranilate [RHEA:11768]
  Cofactors: Mg(2+)
  Evidence for the pathway: by sequence model
Step 3 of 5: N-(5'-phosphoribosyl)anthranilate isomerase, gene trpF (SPN23F18330), UniProt B8ZN60, EC 5.3.1.24
  N-(5-phospho-beta-D-ribosyl)anthranilate = 1-(2-carboxyphenylamino)-1-deoxy-D-ribulose 5-phosphate [RHEA:21540]
  Evidence for the pathway: by sequence model
Step 4 of 5: Indole-3-glycerol phosphate synthase, gene trpC (SPN23F18340), UniProt B8ZN61, EC 4.1.1.48
  1-(2-carboxyphenylamino)-1-deoxy-D-ribulose 5-phosphate + H(+) = (1S,2R)-1-C-(indol-3-yl)glycerol 3-phosphate + CO2 + H2O [RHEA:23476]
  Evidence for the pathway: by sequence model
Step 5 of 5: Tryptophan synthase alpha chain, gene trpA (SPN23F18310), UniProt B8ZN58, EC 4.2.1.20
  (1S,2R)-1-C-(indol-3-yl)glycerol 3-phosphate + L-serine = D-glyceraldehyde 3-phosphate + L-tryptophan + H2O [RHEA:10532]
  Function: The alpha subunit is responsible for the aldol cleavage of indoleglycerol phosphate to indole and glyceraldehyde 3-phosphate.
  Evidence for the pathway: by sequence model
Step 5 of 5: Tryptophan synthase beta chain, gene trpB (SPN23F18320), UniProt B8ZN59, EC 4.2.1.20
  (1S,2R)-1-C-(indol-3-yl)glycerol 3-phosphate + L-serine = D-glyceraldehyde 3-phosphate + L-tryptophan + H2O [RHEA:10532]
  Cofactors: pyridoxal 5'-phosphate
  Evidence for the pathway: by sequence model

Pathway: L-tryptophan biosynthesis (amino-acid biosynthesis) in Streptococcus pneumoniae (strain ATCC 700669 / Spain 23F-1).
